Reaction: O2 + Gallate <-> H2O + 2-Pyrone-4,6-dicarboxylate (SABIO-RK)
Pathways: Benzoate degradation
KEGG Reaction: R03549